One subsystem of iDPM21RW: Model of Dolosigranulum pigrum 83VPs KB5 (BioModels MODEL2012220003), a genome-scale metabolic model of Dolosigranulum pigrum: 10 reactions and 1 gene.

- D-Ribulose 5-phosphate <-> D-Arabinose 5-phosphate in the cytosol. Arabinose-5-phosphate isomerase (EC 5.3.1.13), no gene assigned.
- D-Arabinose 5-phosphate + H2O + Phosphoenolpyruvate -> 3-Deoxy-D-manno-octulosonate 8-phosphate + Phosphate in the cytosol. 3-deoxy -D-manno-octulosonic -acid 8-phosphate synthase (EC 2.5.1.55), no gene assigned.
- (R)-3-Hydroxytetradecanoyl-[acyl-carrier protein] + UDP-N-acetyl-D-glucosamine <-> Acyl carrier protein + UDP-3-O-(3-hydroxytetradecanoyl)-N-acetylglucosamine in the cytosol. UDP-N-acetylglucosamine acyltransferase (EC 2.3.1.129), encoded by WP_004636558.1.
- H2O + UDP-3-O-(3-hydroxytetradecanoyl)-N-acetylglucosamine -> Acetate + UDP-3-O-(3-hydroxytetradecanoyl)-D-glucosamine in the cytosol. UDP-3-O-acetylglucosamine deacetylase (EC 3.5.1.108), no gene assigned.
- (R)-3-Hydroxytetradecanoyl-[acyl-carrier protein] + UDP-3-O-(3-hydroxytetradecanoyl)-D-glucosamine -> Acyl carrier protein + H+ + UDP-2,3-bis(3-hydroxytetradecanoyl)glucosamine in the cytosol. UDP-3-O-(3-hydroxymyristoyl)glucosamine acyltransferase (EC 2.3.1.191), no gene assigned.
- 2,3-Bis(3-hydroxytetradecanoyl)-beta-D-glucosaminyl 1-phosphate + UDP-2,3-bis(3-hydroxytetradecanoyl)glucosamine -> H+ + Lipid A Disaccharide + UDP in the cytosol. Lipid A disaccaride synthase (EC 2.4.1.182), no gene assigned.
- ATP + Lipid A Disaccharide -> ADP + H+ + 2,3,2'3'-Tetrakis(beta-hydroxymyristoyl)-D-glucosaminyl-1,6-beta-D-glucosamine 1,4'-bisphosphate in the cytosol. Tetraacyldisaccharide 4'kinase (EC 2.7.1.130), no gene assigned.
- CMP-3-deoxy-D-manno-octulosonate + 2,3,2'3'-Tetrakis(beta-hydroxymyristoyl)-D-glucosaminyl-1,6-beta-D-glucosamine 1,4'-bisphosphate -> CMP + H+ + KDO-lipid IV(A) in the cytosol. 3-deoxy-D-manno-octulosonic acid transferase (EC 2.4.99.12), no gene assigned.
- CMP-3-deoxy-D-manno-octulosonate + KDO-lipid IV(A) -> CMP + H+ + KDO(2)-lipid IV(A) in the cytosol. 3-deoxy-D-manno-octulosonic acid transferase (EC 2.4.99.13), no gene assigned.
- H2O + UDP-2,3-bis(3-hydroxytetradecanoyl)glucosamine -> 2 H+ + 2,3-Bis(3-hydroxytetradecanoyl)-beta-D-glucosaminyl 1-phosphate + UMP in the cytosol. UDP-sugar hydrolase (EC 3.6.1.54), no gene assigned.

Subsystem: Lipopolysaccharide biosynthesis - general